Curated chemical-gene interactions, Comparative Toxicogenomics Database
Organism: Lamellidens marginalis

Effects on cell and tissue processes:
- the compound affects detoxification, in Gills (PMID 20211736)
- the compound affects immune response, in Gills (PMID 20211736)
- the compound affects negative regulation of alkaline phosphatase activity, in Gills (PMID 20211736)
- the compound affects negative regulation of catalase activity, in Gills (PMID 20211736)
- the compound affects respiratory system process, in Gills (PMID 20211736)
- the compound affects response to oxidative stress, in Gills (PMID 20211736)

Compound: sodium arsenite (MeSH C017947)
